Relations of Homo sapiens BEND3P3 in Comparative Toxicogenomics Database, through Pathway Commons

BEND3P3 is affected by N,N-diethyl-m-toluamide [PMID 28991164]; cisplatin [PMID 27392435]; fipronil [PMID 28991164]; valproic acid [PMID 29154799].